A KEGG ortholog group

Reactions catalysed
- Tetrahydrofolate + Formate + ATP <=> ADP + Orthophosphate + 10-Formyltetrahydrofolate (R00943)

Pathways
- One carbon pool by folate (map00670)
- Metabolic pathways (map01100)
- Biosynthesis of cofactors (map01240)

Modules
- C1-unit interconversion, eukaryotes (M00141)

Functional classification
- Enzymes > 6. Ligases > 6.3  Forming carbon-nitrogen bonds > 6.3.4  Other carbon-nitrogen ligases > 6.3.4.3  formate---tetrahydrofolate ligase

This ortholog is monofunctional C1-tetrahydrofolate synthase, mitochondrial.
KEGG ortholog K13402
Symbol: MTHFD1L
EC: 6.3.4.3

Genes in model organisms
- Homo sapiens (human): MTHFD1L
- Mus musculus (house mouse): Mthfd1l
- Rattus norvegicus (rat): Mthfd1l
- Danio rerio (zebrafish): mthfd1l

Cross-references
- GO: 0004329

References
- Prasannan P et al. Human mitochondrial C1-tetrahydrofolate synthase: gene structure, tissue distribution of the mRNA, and immunolocalization in Chinese hamster ovary calls. J Biol Chem 278:43178-87 (2003) doi:10.1074/jbc.M304319200
